Organism: Homo sapiens

Regulation collected from pathway and interaction resources:
- Binding partners, no direction known: BTRC [HINT, IntAct; PMID 17510365, 33961781]; FBXW11 [HINT, IntAct; PMID 17510365, 33961781]; KEAP1 [ELM, HINT; PMID 22215675, 17510365]

Intercellular roles and location: intracellular, plasma membrane

Target: AMER1
Identifier: Q5JTC6
Protein name: APC membrane recruitment protein 1